AMP biosynthesis via salvage pathway in Sodalis glossinidius (strain morsitans)

Class: Purine metabolism

Sub-pathway: AMP from ADP
Step 1 of 1: Adenylate kinase, gene adk (SG0693), UniProt Q2NV57, EC 2.7.4.3
  AMP + ATP = 2 ADP [RHEA:12973]
  Location: Cytoplasm
  Evidence for the pathway: by sequence model

Sub-pathway: AMP from adenine
Step 1 of 1: Adenine phosphoribosyltransferase, gene apt (SG0688), UniProt Q2NV62, EC 2.4.2.7
  AMP + diphosphate = 5-phospho-alpha-D-ribose 1-diphosphate + adenine [RHEA:16609]
  Location: Cytoplasm
  Function: Catalyzes a salvage reaction resulting in the formation of AMP, that is energically less costly than de novo synthesis.
  Evidence for the pathway: by sequence model
